From Transient to Metastable: Generation, Characterization, and Biomimetic Reactivity Studies of Well-Defined Heme Peroxynitrite Model Systems
PMC12834041
